Organism: Homo sapiens
Assembly: Heterodimer

Components:
1. IL18BP (Interleukin-18-binding protein, UniProt O95998), 2 copies
2. IL18 (Interleukin-18, UniProt Q14116), 2 copies

Reactome: R-HSA-8848369
Evidence: physical interaction evidence used in manual assertion (ECO:0000353); wwpdb:7AL7
References: PMID 25500532, PMID 24115947, PMID 35398099, PMID 37993714

Complex: Interleukin-18 decoy complex
Complex Portal accession: CPX-10101
Also called: IL1F4-IL18BP complex; IGIF-IL18BP complex

Decoy cytokine-receptor complex which acts as an antagonist to moderate the potent proinflammatory activities of IL18 (CPX-10041). IL18 plays key roles in driving autoimmune and inflammatory diseases and its sequestration by its soluble decoy receptor IL18BP is critical to the regulation of IL18 activity. Therefore, IL18BP is present in human serum at a 20-fold molar excess and binds IL18 with a several-fold higher affinity than it's receptor, IL18R1 (Q13478).

Properties: IL18BP binds IL18 with high affinity and at the same epitope as IL18R1 and viral IL18BP. Interactions occur at three sites, A, B and C: Site A consists of interlocking rows of hydrophobic residues on both IL18BP and IL18, Sites B and C each engage a phenylalanine on IL18BP, Phe-106, and Phe-95, respectively, to protrude into a hydrophobic cavity on IL18 locked-in by salt bridges and hydrogen binding interactions. A tetrameric assembly (2:2) with two-fold symmetry between two IL18-IL18BP complexes through a disulfide link interface is considered to be more potent in sequestering and inhibiting IL18 than in the canonical 1:1 complex.

Gene Ontology: decoy receptor complex (GO:0140368); negative regulation of T-helper 1 type immune response (GO:0002826); receptor antagonist activity (GO:0048019); interleukin-18 binding (GO:0042007)